safingol
Rattus norvegicus, Comparative Toxicogenomics Database, MeSH C005682

Effects on cell and tissue processes:
- [Saccharin affects metabolic process] which results in increased abundance of safingol, in Feces (PMID 35588986)
